(5S,15S)-dihydroxy-(6E,8Z,11Z,13E)-eicosatetraenoate (cpd41717) in ModelSEED biochemistry

formula C20H31O4, charge -1; SMILES CCCCC[C@H](O)/C=C/C=C\C/C=C\C=C\[C@@H](O)CCCC(=O)[O-]; InChIKey UXGXCGPWGSUMNI-BVHTXILBSA-M

Synonyms: (5S,15S)-dihydroxy-(6E,8Z,11Z,13E)-icosatetraenoate; (5S,6E,8Z,11Z,13E,15S)-5,15-dihydroxyicosa-6,8,11,13-tetraenoate; (5S,6E,8Z,11Z,13E,15S)-5,15-dihydroxyicosatetraenoate; 5(S),15(S)-diHETE

MetaCyc CPD-24615; ChEBI 90813

Formed in:
- O2 + 2 H+ + 5-HETE + Donor-H2 <=> H2O + Sulfur-Acceptors + (5S,15S)-dihydroxy-(6E,8Z,11Z,13E)-eicosatetraenoate (rxn52693)
- O2 + 5-HETE + Donor-H2 <=> H2O + Acceptor + (5S,15S)-dihydroxy-(6E,8Z,11Z,13E)-eicosatetraenoate (rxn58266)
Consumed in:
- NADP + (5S,15S)-dihydroxy-(6E,8Z,11Z,13E)-eicosatetraenoate <=> NADPH + H+ + 5-oxo-15(S)-HETE (rxn57615)